Organisms with evidence: Streptomyces griseus, Phaffia rhodozyma, Picosynechococcus sp. PCC 7002, Arabidopsis thaliana, Brevibacterium linens, Chlorobaculum tepidum, Oryza sativa Japonica Group, Candidatus Thiodictyon syntrophicum str. Cad16, Chlorobium phaeobacteroides DSM 266, Narcissus pseudonarcissus, Pantoea ananatis, Solanum lycopersicum
Source: MetaCyc

Reactions in order:
1. all-trans-lycopene => γ-carotene (EC 5.5.1.19)
   enzyme: lycopene β-cyclase [Streptomyces griseus], encoded by crtY (Q9EXK5)
   enzyme: lycopene β-cyclase [Xanthophyllomyces dendrorhous], encoded by crtYB (Q7Z859)
   enzyme: lycopene β-cyclase [Synechococcus sp. PCC 7002], encoded by cruA (A5A545)
   enzyme: lycopene β-cyclase [Arabidopsis thaliana], encoded by LYC (At3g10230); located in plastid
   enzyme: lycopene β-cyclase [Brevibacterium linens], encoded by crtYd (Q9KK79) + crtYc (Q9KK78)
   enzyme: lycopene β-monocyclase [Chlorobaculum tepidum], encoded by cruA (Q8KF75)
   enzyme: lycopene β-cyclase [Oryza sativa], encoded by LYCb (Q6YUU2); cofactors: FADH2
   enzyme: lycopene β-cyclase [Candidatus Thiodictyon syntrophicum str. Cad16], encoded by crtY (G3G010)
   enzyme: lycopen β-monocyclase [Chlorobium phaeobacteroides DSM 266], encoded by cruA (A1BDQ4)
   enzyme: lycopene β cyclase [Narcissus pseudonarcissus], encoded by LCY1 (Q40424)
   enzyme: lycopene β-cyclase [Pantoea ananatis], encoded by crtY (P21687)
   enzyme: lycopene β- cyclase [Solanum lycopersicum], encoded by CrtL-b (Q43503)
2. γ-carotene => β-carotene (EC 5.5.1.19)
   enzyme: γ-carotene β-cyclase [Oryza sativa], encoded by LYCb (Q6YUU2); cofactors: FADH2
   enzyme: γ-carotene β-cyclase [Arabidopsis thaliana], encoded by LYC (At3g10230); located in plastid
   enzyme: lycopene β cyclase [Narcissus pseudonarcissus], encoded by LCY1 (Q40424)
   enzyme: γ-carotene β-cyclase [Pantoea ananatis], encoded by crtY (P21687)
   enzyme: γ-carotene β-cyclase [Streptomyces griseus], encoded by crtY (Q9EXK5)
   enzyme: γ-carotene β- cyclase [Solanum lycopersicum], encoded by CrtL-b (Q43503)
   enzyme: γ-carotene β-cyclase [Brevibacterium linens], encoded by crtYd (Q9KK79) + crtYc (Q9KK78)
   enzyme: γ-carotene β-cyclase [Xanthophyllomyces dendrorhous], encoded by crtYB (Q7Z859)
   enzyme: γ-carotene β-cyclase [Synechococcus sp. PCC 7002], encoded by cruA (A5A545)
   enzyme: γ-carotene β-cyclase [Chlorobium phaeobacteroides DSM 266], encoded by cruB (A1BCY2)

Genes (10): crtY, crtYB, cruA, LYC, crtYd, crtYc, LYCb, LCY1, CrtL-b, cruB

Pathway name: β-carotene biosynthesis

Identifier: PWY-5943
Synonyms: β-carotene biosynthesis
Pathway class: C40 Carotenoid Biosynthesis
Part of: superpathway of carotenoid biosynthesis in plants; beta-carotene biosynthesis (engineered)
Expected taxonomic range: Fungi; Bacteria; Rhodophyta; Chlorophyta; Viridiplantae
